# cystathionine beta-lyase

Organism: Saccharomyces cerevisiae S288C

## Subunits
Putative cystathionine beta-lyase (IRC7, UniProt P43623), EC 4.4.1.8
Cystathionine beta-lyase (STR3, UniProt P53101), EC 4.4.1.8

## Reactions catalysed
Homocysteine + Pyruvic acid + Ammonium => Water + L-Cystathionine
Selenocystathionine + Water => Selenohomocysteine + Ammonia + Pyruvic acid